Organism: Saccharomyces cerevisiae
Category: Metabolic

Compounds and other labels in the diagram
1-Methylhistidine

Pathway: sgfdgd (PW123616)